NADH-ubiquinone oxidoreductase chain 5 (gene ND5, UniProt Q85BD6, BMDBP00315)

Organism: Bos taurus
Type: enzyme
General function: Energy production and conversion
Specific function: Core subunit of the mitochondrial membrane respiratory chain NADH dehydrogenase (Complex I) that is believed to belong to the minimal assembly required for catalysis. Complex I functions in the transfer of electrons from NADH to the respiratory chain. The immediate electron acceptor for the enzyme is believed to be ubiquinone.

Associated metabolites:
Ubiquinol; QH2; NADH; Ubiquinone; Ubiquinol-6